MNXR116967: 3,7,12-trioxo-5beta-cholanate dehydrogenase

Reaction: NADH + 7alpha,12alpha-dihydroxy-3-oxo-5beta-cholan-24-oate + H(+) = cholate + NAD(+)
Mass and charge balanced.
Compounds:
- NADH (MNXM10; chebi:57945), C21H27N7O14P2, charge -2, SMILES NC(=O)C1=CN([C@@H]2O[C@H](COP(=O)([O-])OP(=O)([O-])OC[C@H]3O[C@@H](N4C=NC5=C4N=CN=C5N)[C@H](O)[C@@H]3O)[C@@H](O)[C@H]2O)C=CC1
- 7alpha,12alpha-dihydroxy-3-oxo-5beta-cholan-24-oate (MNXM166689; chebi:87736), C24H37O5, charge -1, SMILES C[C@H](CCC(=O)[O-])[C@H]1CC[C@H]2[C@@H]3[C@H](O)C[C@@H]4CC(=O)CC[C@]4(C)[C@H]3C[C@H](O)[C@]12C
- H(+) (MNXM1; mnx:PROTON), H, charge 1, SMILES [H+]
- cholate (MNXM1371683; chebi:29747), C24H39O5, charge -1, SMILES C[C@H](CCC(=O)[O-])[C@H]1CC[C@H]2[C@@H]3[C@H](O)C[C@@H]4C[C@H](O)CC[C@]4(C)[C@H]3C[C@H](O)[C@]12C
- NAD(+) (MNXM8; chebi:57540), C21H26N7O14P2, charge -1, SMILES NC(=O)C1=CC=C[N+]([C@@H]2O[C@H](COP(=O)([O-])OP(=O)([O-])OC[C@H]3O[C@@H](N4C=NC5=C4N=CN=C5N)[C@H](O)[C@@H]3O)[C@@H](O)[C@H]2O)=C1
EC numbers: 1.1.1.-; 1.1.1.50 (3alpha-hydroxysteroid 3-dehydrogenase (Si-specific)); 1.1.1.52 (3alpha-hydroxycholanate dehydrogenase (NAD(+)))

The same reaction in each source database:
- MetaCyc RXN-11471 (3,7,12-trioxo-5beta-cholanate dehydrogenase): cholate + NAD+ <=> 3-dehydrocholate + NADH + H+
- Rhea 47524: cholate + NAD(+) = 7alpha,12alpha-dihydroxy-3-oxo-5beta-cholan-24-oate + NADH + H(+)
- SABIO-RK 15076: NAD+ + 3alpha,7alpha,12alpha-Trihydroxy-5beta-cholanate = NADH + H+ + 3-Oxocholic acid
- ModelSEED rxn21854 (3,7,12-trioxo-5beta-cholanate dehydrogenase; RXN-11471.c): NAD + Cholate = NADH + H+ + 3-dehydrocholate
